Organism: Pseudomonas putida (strain ATCC 700007 / DSM 6899 / JCM 31910 / BCRC 17059 / LMG 24140 / F1)

Member: 3-ketoacyl-CoA thiolase, gene fadA (Pput_3605), UniProt A5W6G9, EC 2.3.1.16
  an acyl-CoA + acetyl-CoA = a 3-oxoacyl-CoA + CoA [RHEA:21564]
  Location: Cytoplasm
  Function: Catalyzes the final step of fatty acid oxidation in which acetyl-CoA is released and the CoA ester of a fatty acid two carbons shorter is formed.
  Evidence for the pathway: by sequence model
Member: Fatty acid oxidation complex subunit alpha, gene fadB (Pput_3606), UniProt A5W6H0, EC 4.2.1.17, 5.1.2.3, 5.3.3.8, 1.1.1.35
  a (3S)-3-hydroxyacyl-CoA + NAD(+) = a 3-oxoacyl-CoA + NADH + H(+) [RHEA:22432]
  a (3S)-3-hydroxyacyl-CoA = a (2E)-enoyl-CoA + H2O [RHEA:16105]
  a 4-saturated-(3S)-3-hydroxyacyl-CoA = a (3E)-enoyl-CoA + H2O [RHEA:20724]
  (3S)-3-hydroxybutanoyl-CoA = (3R)-3-hydroxybutanoyl-CoA [RHEA:21760]
  a (3Z)-enoyl-CoA = a 4-saturated (2E)-enoyl-CoA [RHEA:45900]
  a (3E)-enoyl-CoA = a 4-saturated (2E)-enoyl-CoA [RHEA:45228]
  Evidence for the pathway: by sequence model

Pathway: fatty acid beta-oxidation (lipid metabolism) in Pseudomonas putida (strain ATCC 700007 / DSM 6899 / JCM 31910 / BCRC 17059 / LMG 24140 / F1).
